Protoporphyrin-IX biosynthesis in Flavobacterium johnsoniae (strain ATCC 17061 / DSM 2064 / JCM 8514 / BCRC 14874 / CCUG 350202 / NBRC 14942 / NCIMB 11054 / UW101) (Cytophaga johnsonae)

Class: Porphyrin-containing compound metabolism

Sub-pathway: 5-aminolevulinate from L-glutamyl-tRNA(Glu)
Step 1 of 2: Glutamyl-tRNA reductase 1, gene hemA1 (Fjoh_0942), UniProt A5FLE3, EC 1.2.1.70
  (S)-4-amino-5-oxopentanoate + tRNA(Glu) + NADP(+) = L-glutamyl-tRNA(Glu) + NADPH + H(+) [RHEA:12344]
  Function: Catalyzes the NADPH-dependent reduction of glutamyl-tRNA(Glu) to glutamate 1-semialdehyde (GSA).
  Evidence for the pathway: by sequence model
Step 1 of 2: Glutamyl-tRNA reductase 2, gene hemA2 (Fjoh_3752), UniProt A5FDF9, EC 1.2.1.70
  (S)-4-amino-5-oxopentanoate + tRNA(Glu) + NADP(+) = L-glutamyl-tRNA(Glu) + NADPH + H(+) [RHEA:12344]
  Function: Catalyzes the NADPH-dependent reduction of glutamyl-tRNA(Glu) to glutamate 1-semialdehyde (GSA).
  Evidence for the pathway: by sequence model
Step 2 of 2: Glutamate-1-semialdehyde 2,1-aminomutase, gene hemL (Fjoh_1914), UniProt A5FIM3, EC 5.4.3.8
  (S)-4-amino-5-oxopentanoate = 5-aminolevulinate [RHEA:14265]
  Cofactors: pyridoxal 5'-phosphate
  Location: Cytoplasm
  Evidence for the pathway: by sequence model

Sub-pathway: coproporphyrinogen-III from 5-aminolevulinate
Step 4 of 4: Uroporphyrinogen decarboxylase, gene hemE (Fjoh_0946), UniProt A5FLE7, EC 4.1.1.37
  uroporphyrinogen III + 4 H(+) = coproporphyrinogen III + 4 CO2 [RHEA:19865]
  Location: Cytoplasm
  Function: Catalyzes the decarboxylation of four acetate groups of uroporphyrinogen-III to yield coproporphyrinogen-III.
  Evidence for the pathway: by sequence model
